Pathway figure: Tumorigenic mechanism in somatotroph cells
Paper: Novel Insights into Pituitary Tumorigenesis: Genetic and Epigenetic Mechanisms. Vinaya Srirangam Nadhamuni, et al. Endocr Rev. 2020 Dec;41(6):821-846. PMC7441741, F3
Possible Homo sapiens genes, matched automatically to the figure's text: GPR101, GHRH, GHRHR, GIPR, AIP, HSPA9
Possible Mus musculus genes, matched automatically to the figure's text: Gpr101, Ghrh, Ghrhr, Gipr, Aip, Hspa9, Gh

Caption: Tumorigenic mechanism in somatotroph cells. cAMP-associated pathways are key for somatotroph tumorigenesis. GHRH released by the hypothalamus interacts with its receptor (GHRH-R) on the somatotroph cell membrane to increase activation of adenylyl cyclase through Gαs. Consequent increased cAMP production leads to the dissociation of the regulatory subunits (R) of protein kinase A (PKA) from the catalytic subunits (C), which then translocate to the nucleus and phosphorylate CREB (cAMP response element) and other targets, eventually leading to increased GH expression and cell proliferation. Mosaic (McCune-Albright syndrome) or somatic activating mutations in GNAS (coding for Gαs) lead to upregulation of the cAMP pathway. In Carney complex, increased PKA activity, either due to the inhibitory action of the regulatory subunit PRKAR1A, or increased catalytic subunit activity (PRKACB) leads to tumorigenesis. Loss of AIP has been shown to increase cAMP signaling through () decreased expression of the G inhibitory protein Gαi-2, which mediates the inhibitory effects of somatostatin (SS) on adenylyl cyclase. AIP deficiency is associated with reduced Gαi-2 expression in human and mouse GH-PTs (, ) an interaction with phosphodiesterases type 4 (PDE4) (); expression of type 4 phosphodiesterase is lower in AIP-mutated GH-PTs compared to sporadic GH-PTs () and AIP mutations disrupt the interaction of AIP with PDE4A5 in GH3 cell (, ) interaction of AIP with members of the PKA complex (, ). AIP deficiency results in reduced ZAC1 levels (, ) and is associated with mitochondrial proteins TOMM20 and HSPA9 (, ), the endoplasmatic reticulum calcium channel RYR () and with secretory vesicles (), but the exact mechanisms as to how these interactions might lead to tumorigenesis are unclear. GPR101 is Gsα-coupled constitutively active receptor leading to increased cAMP signaling. The mechanism of GPR101-related tumorigenesis may occur via a dual mechanism: hypothalamic dysregulation as elevated GHRH levels can be measured in some patients, while there may be a direct pituitary action due to increased GPR101 expression on pituitary cells. Recently an endogenous ligand has been identified, the lipid mediator Resolvin D5 (RvD5), the role of this mediator in the regulation of the GH axis and its levels in patients with XLAG is currently unknown. Ectopic expression of GIPR may also lead to an activated cAMP pathway ().
